Pathway figure: Pathways involved in internalization and sensing of dsDNA
Paper: Structural modification of DNA—a therapeutic option in SLE?. Steffen Frese, et al. Nat Rev Rheumatol. ;7(12):733-738. PMC4745409, F2
Possible Homo sapiens genes, matched automatically to the figure's text: HMGB1, BCR, TLR9, MYD88, AIM2, TRAF6, TRAF3, TBK1, MAVS, IRF7, IRF3, IL16

Caption: Pathways involved in internalization and sensing of dsDNA. dsDNA-containing immune complexes undergo endocytosis after engaging the BCR on B cells or FcRs on DCs, macrophages and glomerular cells. Additionally, dsDNA can be internalized after binding to LL-37, or through the HMGB1–RAGE pathway. These routes result in localization of DNA to endosomes. It is not known if DNA is released from endosomes to the cytoplasm; additional receptors that mediate direct uptake into the cytoplasm might exist. The dsDNA-sensing pathways activated differ according to the structure of the DNA. CpG-rich dsDNA activates TLR9 whereas AT-rich dsDNA signals through DAI or RNA polymerase III. These signaling pathways all lead to production of type I IFN and inflammation. A fourth dsDNA-sensing pathway involves the AIM2 inflammasome, and results in activation of IL-1β and induction of pyroptosis. Abbreviations: BCR, B-cell receptor; DCs, dendritic cells; dsDNA, double-stranded DNA; FcR, Fc receptor; IFN, interferon; IRF, interferon regulatory factor; NFκB, nuclear factor κB.
